Automatic matches of the figure's words to Homo sapiens gene names (unchecked): TRAF2, HSF1, CAP1, SIRT1

Caption: Hepatoprotective effects of celastrol in HFD induced animal model (edited by Biorender software). Diagram of the mechanism of celastrol in regulating hepatic energy expenditure, inflammation, and lipid metabolism. Under HFD stress, celastrol attenuated inflammation by inducing Nur77 interaction with TRAF2 to promote mitochondrial autophagy. Macrophages mediated inflammation was also ameliorated by celastrol targeted CAP1 via inhibition of cAMP-PKA-NF-κB signaling pathway, and macrophage M1 polarization was suppressed by celastrol via regulating Nrf2-HO-1-NF-κB pathways. In addition, celastrol can also regulate metabolism disorder. On the one hand, it can promote energy metabolism by activating HSF1-PGC1α; on the other hand, it can target SIRT1 to promote AMPK α phosphorylation and inhibit Srebp-1c-mediated lipid synthesis against oxidative stress and inflammation TRAF2, TNFR-associated factor2; CAP1, adenylyl cyclase-associated; protein 1 cAMP, cyclic adenylate monophosphate; PKA, protein kinase A; NF-κB, nuclear factor kappa-B; Srebp-1c, sterol regulatory element binding protein 1c; AMPKα, AMP-activated protein kinase α.
Paper: Celastrol: An Update on Its Hepatoprotective Properties and the Linked Molecular Mechanisms. Mengzhen Li, et al. Front Pharmacol. 2022;13:857956. PMC9013942, F2
Pathway figure: Celastrol: An Update on Its Hepatoprotective Properties and the Linked Molecular Mechanisms
